Reactions and enzymes of one metabolic pathway
- serine O-acetyltransferase (EC 2.3.1.30) [Escherichia coli K-12 cysE; Arabidopsis thaliana SAT1, SAT2, SAT3, SAT4, SAT5; Bacillus subtilis subsp. subtilis str. 168 cysE]: acetyl-CoA + L-serine = CoA + O-acetyl-L-serine
   note: natural substrates
   ids: KEGG R00586; MetaCyc SERINE-O-ACETTRAN-RXN; SABIO-RK 986; BRENDA BR44030
-  (EC 2.1.1): S-adenosyl-L-methionine + demethylated methyl donor = S-adenosyl-L-homocysteine + methylated methyl donor + H+
   note: This is a general reaction describing the transfer of a methyl group from |FRAME: S-ADENOSYLMETHIONINE| to any acceptor. There are many special cases of this reaction which detail the nature of the acceptor.; natural substrates, generic
   ids: MetaCyc RXN-7605
- cystathionine beta-synthase (O-acetyl-L-serine) (EC 2.5.1.134) [Bacillus subtilis subsp. subtilis str. 168 mccA]; cysteine synthase (EC 2.5.1.47) [Saccharomyces cerevisiae S288C MET17, MCY1, HSU1; Escherichia coli K-12 cysK, cysM; Arabidopsis thaliana DES1, CYSC1, CYSD1, CYSD2, OASA1, OASC, OASB; Bacillus subtilis subsp. subtilis str. 168 cysK, ytkP]; cystathionine beta-synthase (EC 4.2.1.22) [Homo sapiens CBS; Mus musculus Cbs; Saccharomyces cerevisiae S288C CYS4]: O-acetyl-L-serine + L-homocysteine = L-cystathionine + acetate
   note: natural substrates
   ids: MetaCyc RXN-17600; SABIO-RK 15389; BRENDA BR51757
- methylthioadenosine nucleosidase (EC 3.2.2.16) [Arabidopsis thaliana MTN1]; aminodeoxyfutalosine nucleosidase (EC 3.2.2.30); adenosylhomocysteine nucleosidase (EC 3.2.2.9) [Escherichia coli K-12 mtnN; Arabidopsis thaliana MTN2; Bacillus subtilis subsp. subtilis str. 168 mtnN]: S-adenosyl-L-homocysteine + H2O = S-(5-deoxy-D-ribos-5-yl)-L-homocysteine + adenine
   note: natural substrates
   ids: KEGG R00194; MetaCyc ADENOSYLHOMOCYSTEINE-NUCLEOSIDASE-RXN; SABIO-RK 740; BRENDA BR19231
- cystathionine gamma-lyase (EC 4.4.1.1) [Homo sapiens CTH; Mus musculus Cth; Saccharomyces cerevisiae S288C CYS3; Arabidopsis thaliana DES1; Bacillus subtilis subsp. subtilis str. 168 mccB]; cystathionine gamma-synthase (EC 2.5.1.48) [Saccharomyces cerevisiae S288C STR2, YML082W; Escherichia coli K-12 metB]: L-cystathionine + H2O = L-cysteine + 2-oxobutanoate + NH3
   note: multi-step reaction (see R08632+R08637); natural substrates, multi-step reaction
   ids: KEGG R01001; MetaCyc RXN-15130; SABIO-RK 1294; BRENDA BR3435
- S-ribosylhomocysteine lyase (EC 4.4.1.21) [Escherichia coli K-12 luxS; Bacillus subtilis subsp. subtilis str. 168 luxS]: S-(5-deoxy-D-ribos-5-yl)-L-homocysteine = L-homocysteine + (4S)-4,5-dihydroxypentan-2,3-dione
   note: natural substrates
   ids: KEGG R01291; MetaCyc RIBOSYLHOMOCYSTEINASE-RXN; SABIO-RK 6873; BRENDA BR48539,BS371157
Gene names in square brackets are Swiss-Prot proteins with that EC number.

Pathway: L-cysteine biosynthesis VI (reverse transsulfuration) (MetaCyc pathway; reactions matched in BKMS-react)